Reaction: NADH + H+ + Phenylpyruvate <-> NAD+ + L-Phenyllactate (SABIO-RK)
MetaNetX Reaction: MNXR172850

Trypanosoma cruzi: malate dehydrogenase (EC 1.1.1.37).
  NADH + H+ + Phenylpyruvate => L-Phenyllactate + NAD+; rate law Michaelis-Menten; pH 7.5, 37 °C; concentration(NADH) 0.000125 M, Vmax 0.02157 ± 0.0008667 mol s^-1 g^-1, Km(Phenylpyruvate) 4.8e-05 ± 7e-06 M
  Phenylpyruvate + NADH + H+ => NAD+ + L-Phenyllactate; rate law Michaelis-Menten; pH 7.5, 37 °C; concentration(Phenylpyruvate) 0.001 M, Km(NADH) 2.5e-05 ± 4e-06 M, concentration(NADH) 0 to 0.000125 M, Vmax 0.02647 ± 0.001317 mol s^-1 g^-1
  NAD+ + L-Phenyllactate => Phenylpyruvate + H+ + NADH; rate law Michaelis-Menten; pH 9.6, 37 °C; concentration(L-Phenyllactate) 0 to 0.005 M, concentration(NAD+) 0.0028 M, Vmax 0.0005 ± 3.333e-05 mol s^-1 g^-1, Km(L-Phenyllactate) 0.00042 ± 6e-05 M
  L-Phenyllactate + NAD+ => NADH + Phenylpyruvate + H+; rate law Michaelis-Menten; pH 9.6, 37 °C; Vmax 0.0007167 ± 5e-05 mol s^-1 g^-1, concentration(L-Phenyllactate) 0.0056 M, concentration(NAD+) 0 to 0.0028 M, Km(L-Phenyllactate) 8.3e-05 ± 1.1e-05 M